Relations of Homo sapiens TIMP3 in Comparative Toxicogenomics Database, through Pathway Commons
Pathway Commons computed the links between genes from records about chemicals. Many just mean that two genes share a chemical or a treatment in the cited papers.

TIMP3 changes the state of MMP2 [PMID 23109338].
TIMP3 controls expression of MUC5AC [PMID 15531749].
TIMP3 has its expression controlled by CLEC4E [PMID 26296894]; ESR2 [PMID 20404318]; IL1B [PMID 17605605]; INS [PMID 28628672]; NOG [PMID 27188386]; PPARG [PMID 16197558]; TP53 [PMID 18778698].
TIMP3 is affected by (-)-epigallocatechin 3-gallate [PMID 12628509]; 1,2,5,6,9,10-hexabromocyclododecane [PMID 32466334]; 1-chloro-2,4-dinitrobenzene [PMID 16314067]; 17beta-estradiol [PMID 16474171, 19167446, 19619570, 20226447, 20404318, 20660070 and 2 more]; 2,3,7,8-tetrachlorodibenzodioxine [PMID 12377990, 15034205, 16697128, 17586704, 18172886, 18796159 and 5 more]; 3,3',4,4',5-pentachlorobiphenyl [PMID 23196670, 35618242]; 3-isobutyl-1-methyl-7H-xanthine [PMID 28628672]; 5-aza-2'-deoxycytidine [PMID 16367923, 17671114, 19215824, 19417133, 27915011]; 5-fluorouracil [PMID 24737281]; Arsenic Trioxide [PMID 17530438]; CGP 52608 [PMID 28238834]; Chitosamine [PMID 17605605]; Gamabufogenin [PMID 31610157]; Glucosamine [PMID 17605605]; Glyphosate [PMID 17984146]; Lactic Acid [PMID 30851411]; N(alpha)-methyl-L-tryptophan [PMID 31054353]; N,N,N',N'-tetrakis(2-pyridylmethyl)ethylenediamine [PMID 18778698]; Nicotine [PMID 18986645]; Resveratrol [PMID 19167446, 23557933]; Salinomycin [PMID 19682730]; Selenium [PMID 17390030, 19244175]; Silver [PMID 28959546]; T-2 toxin [PMID 31863870]; Vitamin E [PMID 19244175].
TIMP3 is affected by acrolein [PMID 15531749, 18006877, 21742783]; all-trans-retinoic acid [PMID 21934132]; belinostat [PMID 26272509]; benzo[a]pyrene [PMID 15034205, 26238291]; benzo[a]pyrene diol epoxide I [PMID 20018196]; benzo[e]pyrene [PMID 30157460]; bis(2-ethylhexyl) phthalate [PMID 31163220]; bisphenol A [PMID 15866537, 16474171, 26604029, 28628672, 29275510, 29718440 and 4 more]; cadmium atom [PMID 24376830, 29741670, 33188856]; cadmium dichloride [PMID 12160620, 25993096]; calcitriol [PMID 16002434, 26485663]; capsaicin [PMID 21310942]; cholesterol [PMID 26296894]; chondroitin sulfate [PMID 17605605]; chromium atom [PMID 21437242]; ciglitazone [PMID 16197558]; copper(II) sulfate [PMID 19549813]; coumestrol [PMID 19167446]; cyclosporin A [PMID 20106945, 25562108, 27989131]; deoxynivalenol [PMID 31863870]; dexamethasone [PMID 28628672]; dioxygen [PMID 16980344, 26516004]; dorsomorphin [PMID 27188386]; doxorubicin [PMID 29803840]; endosulfan [PMID 34856488].
TIMP3 is affected by entinostat [PMID 27188386]; ethanol [PMID 23378141]; fenhexamid [PMID 25461557]; folic acid [PMID 23378141]; genistein [PMID 15754008, 16474171]; heparan sulfate [PMID 23109338]; immunosuppressive agent [PMID 19652986]; indometacin [PMID 24737281, 28628672]; isoprenaline [PMID 24286936]; isotretinoin [PMID 20436886]; ivermectin [PMID 32959892]; leflunomide [PMID 28988120]; medroxyprogesterone acetate [PMID 20843944]; methapyrilene [PMID 30157460]; methotrexate [PMID 21678067]; methylmercury chloride [PMID 28001369]; nickel atom [PMID 24768652, 25583101]; nickel sulfate [PMID 16314067, 22714537]; paracetamol [PMID 21420995, 27761495, 33387578]; perfluorobutyric acid [PMID 36251517]; perfluorooctanoic acid [PMID 36251517]; phenylmercury acetate [PMID 26272509, 27188386]; polychlorobiphenyl [PMID 16474171]; potassium chromate [PMID 22714537]; progesterone [PMID 20226447, 20660070, 20726854, 20864642, 26604029].
TIMP3 is affected by quinoline [PMID 19417133]; raloxifene hydrochloride [PMID 21935668]; rofecoxib [PMID 16580899]; silicon dioxide [PMID 25351596]; silver molecular entity [PMID 29703973]; sirolimus [PMID 21742783]; sodium arsenite [PMID 12634122, 22714537, 28589171, 30191986, 34032870]; succimer [PMID 26378955]; sulindac [PMID 12628509]; tanespimycin [PMID 19514085]; tert-butyl hydroperoxide [PMID 15336504]; testosterone enanthate [PMID 17440010]; thapsigargin [PMID 29453283]; trichostatin A [PMID 24935251, 26272509, 27188386]; triclosan [PMID 26604029, 30510588]; valproic acid [PMID 21427059, 23179753, 24896083, 24935251, 25979313, 27188386 and 2 more]; vorinostat [PMID 26272509, 27188386].
TIMP3 is in a complex with RORA.